Drug: Isunakinra (USAN/INN)
KEGG drug D11759

[Properties]
* Formula: C796H1240N204O234O9
* Exact mass: 17545.0944
* Mol weight: 17555.58
* Type: Peptide
* Sequence: APVRSLNCRI WDVNQKTFYL RNNQLVAGYL QGPNVNLEEK FSMSFVQGEE SNDKIPVALG LKEKNLYLSC VLKDDKPTLQ LESVDPKNYP KKKMEKRFVF NKIEINNKLE FESAQFPNWF LCTAMEADQP VSLTNMPDEG VMVTKFYMQF VSS

[Efficacy]
* Anti-inflammatory, IL-1 receptor antagonist

[Targets]
* IL1R (CD121)

[Pathways of the targets]
* Cytokine-cytokine receptor interaction (hsa04060)
* Inflammatory mediator regulation of TRP channels (hsa04750)

[Class]
* Immunological agent
* DG02019  Interleukin inhibitor

[Classification]
* Drug groups > Immunological agent > DG02019  Interleukin inhibitor
* Target-based classification of drugs > Signaling molecules and receptors > Cytokine receptors > Interleukin receptors > IL1R (CD121)

[Comment]
* Treatment of ocular surface inflammation

[Cross-references]
* CAS: 1357527-05-9
* PubChem: 405226625
